Relations of Homo sapiens alpha-pinene oxide in Recon X, through Pathway Commons
The pairs below are inferred automatically from reactions and complexes. Any citations are for those, not for the pair itself.

alpha-pinene oxide is produced from (+)-alpha-pinene [PMID 11950794, 11996015].